(2E,4E,6E)-4-methylocta-2,4,6-trienedial (cpd23845) in ModelSEED biochemistry

formula C9H10O2, charge 0, mass 150.0; SMILES CC(/C=C/C=O)=C\C=C\C=O; InChIKey HLZZDTVXNYNFKH-BNFXUGDESA-N

KEGG C20697; MetaCyc CPD-13370; ChEBI 53176

Formed in:
- O2 + beta-apo-10'-carotenal => 13'-apo-beta-carotenone + (2E,4E,6E)-4-methylocta-2,4,6-trienedial (rxn22862, EC 1.13.11.70)
Consumed in:
- H2O + NADP + 4 H+ + (2E,4E,6E)-4-methylocta-2,4,6-trienedial => NADPH + 9-Oxononanoic acid (rxn36485, EC 1.2.1.5)
- H2O + NAD + 4 H+ + (2E,4E,6E)-4-methylocta-2,4,6-trienedial => NADH + 9-Oxononanoic acid (rxn36486, EC 1.2.1.5)